BOD1: pathway-derived functional interactions
Reactome functional interaction network. Organism: Homo sapiens.

BOD1 is acted on by [expression control] RAD21.
BOD1 is functionally linked, without direction, to [same complex, shared input] ASH2L, CXXC1, DPY30, RBBP5, SETD1B, WDR5, WDR82.